cAMP-dependent protein kinase catalytic subunit beta (gene PRKACB, UniProt P22694, HMDBP01415, locus 1p36.1); also called PKA C-beta

Organism: Homo sapiens
EC: 2.7.11.11
Location: Nucleus; Cytoplasm
General function: Involved in protein serine/threonine kinase activity
Specific function: Mediates cAMP-dependent signaling triggered by receptor binding to GPCRs. PKA activation regulates diverse cellular processes such as cell proliferation, the cell cycle, differentiation and regulation of microtubule dynamics, chromatin condensation and decondensation, nuclear envelope disassembly and reassembly, as well as regulation of intracellular transport mechanisms and ion flux
Domains: Pkinase (PF00069)

Pathways
Corticotropin Activation of Cortisol Production (SMP00310); Dopamine Activation of Neurological Reward System (SMP00308); Excitatory Neural Signalling Through 5-HTR 4 and Serotonin (SMP00309); Excitatory Neural Signalling Through 5-HTR 6 and Serotonin (SMP00312); Excitatory Neural Signalling Through 5-HTR 7 and Serotonin (SMP00311); Intracellular Signalling Through Adenosine Receptor A2a and Adenosine (SMP00320); Intracellular Signalling Through Adenosine Receptor A2b and Adenosine (SMP00321); Intracellular Signalling Through FSH Receptor and Follicle Stimulating Hormone (SMP00333); Intracellular Signalling Through Histamine H2 Receptor and Histamine (SMP00335); Intracellular Signalling Through LHCGR Receptor and Luteinizing Hormone/Choriogonadotropin (SMP00338); Intracellular Signalling Through PGD2 receptor and Prostaglandin D2 (SMP00343); Intracellular Signalling Through Prostacyclin Receptor and Prostacyclin (SMP00354); Vasopressin Regulation of Water Homeostasis (SMP00322)

Associated metabolites
Cyclic AMP; Magnesium

Gene Ontology
Function: protein kinase activity; protein serine/threonine kinase activity; atp binding; adenyl ribonucleotide binding; adenyl nucleotide binding; purine nucleoside binding; nucleoside binding; kinase activity; transferase activity, transferring phosphorus-containing groups; transferase activity; catalytic activity; binding
Process: metabolic process; cellular metabolic process; phosphorus metabolic process; phosphorylation; phosphate metabolic process; protein amino acid phosphorylation

References
PMID 14702039, PMID 15489334, PMID 16710414, PMID 19608861, PMID 17974005, PMID 17344846, PMID 2342480, PMID 11589697, PMID 12420224